Possible Homo sapiens genes, matched automatically to the figure's text: IFNG, PKD2, PTPN1, PTPN2, ITCH, PTPN11, JAK1, CYLD, JAK2, TNIP1, RNF2, DUX4, STAT3, STAT2, STAT1, N4BP1, IRF9, EGFR, SMURF1, IRF1, IRF3, PIN1, RELA

Caption: Potential therapeutic interference to boost MHC-I antigen presentation of tumors. Targetable negative pathway regulators are shown in red, (general groups of) compounds positively affecting pathway activation are shown in green.
Paper: MHC Class I Downregulation in Cancer: Underlying Mechanisms and Potential Targets for Cancer Immunotherapy. Annelisa M. Cornel, et al. Cancers (Basel). 2020 Jul;12(7):1760. PMC7409324, F4
Pathway figure: Therapeutic interference to boost MHC-I antigen presentation of tumors
